Organism: Mus musculus

Ligands in cell-cell communication lists:
- Docosahexaenoic acid: listed by MEBOCOST; metabolite receptor; PMID 24005906
- Eicosapentaenoic acid: listed by MEBOCOST; metabolite receptor; PMID 27489163
- Linoleic acid: listed by MEBOCOST; metabolite receptor
- Myristic acid: listed by MEBOCOST; metabolite receptor
- Oleic acid: listed by MEBOCOST; metabolite receptor
- alpha-Linolenic acid: listed by MEBOCOST; metabolite receptor

Receptor: Ffar4
Protein name: Free fatty acid receptor 4